MNXR184866: reaction in the MetaNetX namespace

Reaction: NADH (MNXM10) = shikimate (MNXM602) + NAD(+) (MNXM8)
Not balanced or not checked.
Compounds:
- NADH (MNXM10; chebi:57945), C21H27N7O14P2, charge -2, SMILES NC(=O)C1=CN([C@@H]2O[C@H](COP(=O)([O-])OP(=O)([O-])OC[C@H]3O[C@@H](N4C=NC5=C4N=CN=C5N)[C@H](O)[C@@H]3O)[C@@H](O)[C@H]2O)C=CC1
- shikimate (MNXM602; chebi:36208), C7H9O5, charge -1, SMILES O=C([O-])C1=C[C@@H](O)[C@@H](O)[C@H](O)C1
- NAD(+) (MNXM8; chebi:57540), C21H26N7O14P2, charge -1, SMILES NC(=O)C1=CC=C[N+]([C@@H]2O[C@H](COP(=O)([O-])OP(=O)([O-])OC[C@H]3O[C@@H](N4C=NC5=C4N=CN=C5N)[C@H](O)[C@@H]3O)[C@@H](O)[C@H]2O)=C1

The same reaction in each source database:
- ModelSEED rxn42921: NAD + Shikimate = NADH + H+
